Regulon: T-box(Ser) regulon
Species: Clostridium difficile 630
Database: RegPrecise 3
Biological process: Amino acid metabolism
Effector: Ser-tRNA
Regulator family: RF00230
Regulog: T-box(Ser) - Clostridiaceae
Regulator type: RNA regulatory element
Size: 1 genes in 1 operons
Method: comparative genomics reconstruction; positions are relative to the first gene's start codon

Regulated operons:
Operon serS
  Element: AAAAAGCTGTGAAGG... at -330 (score 132.4)
  serS (CD0014): Seryl-tRNA synthetase (EC 6.1.1.11)
